Pathway figure: Gentiopicroside targets PAQR3 to activate the PI3K/AKT signaling pathway and ameliorate disordered glucose and lipid metabolism
Paper: Gentiopicroside targets PAQR3 to activate the PI3K/AKT signaling pathway and ameliorate disordered glucose and lipid metabolism. Haiming Xiao, et al. Acta Pharm Sin B. 2022 Jun;12(6):2887-2904. PMC9214054, F8
Automatic matches of the figure's words to Homo sapiens gene names (unchecked): MICE, PAQR3, DDB2

Caption: Graphic illustration of the mechanism of GPS in ameliorating insulin resistance. In diabetes, the up-regulated PAQR3 shunts cytosolic p110α to the Golgi apparatus while competing with p85α subunit in forming a PI3K complex with p110α, thereby negatively regulating insulin signaling. GPS treatment ameliorated high-fat diet (HFD) and palmitatic acid (PA)-induced hepatic insulin resistance by promoting PI3K/AKT axis activation. Mechanistically, on the one hand, GPS facilitated the interaction between DDB2 and PAQR3 to promote DDB2-mediated PAQR3 ubiquitin degradation, on the other hand, GPS directly bound to PAQR3 and spatially inhibited the interaction between PAQR3 and the PI3K catalytic subunit (P110α) to restore the PI3K/AKT signaling pathway.
